Pathway: glycine biosynthesis
Organism: Listeria monocytogenes serotype 4b (strain CLIP80459)

Class: Amino-acid biosynthesis

Sub-pathway: glycine from L-serine
Step 1 of 1: Serine hydroxymethyltransferase, gene glyA (Lm4b_02508), UniProt C1KYV6, EC 2.1.2.1
  (6R)-5,10-methylene-5,6,7,8-tetrahydrofolate + glycine + H2O = (6S)-5,6,7,8-tetrahydrofolate + L-serine [RHEA:15481]
  Cofactors: pyridoxal 5'-phosphate
  Location: Cytoplasm
  Evidence for the pathway: by sequence model
